Organism: Homo sapiens
Source: DIANA-TarBase

Experimentally supported targets (162):
PANK3, DR1, AZIN1, TRMT13, MTRNR2L12, DYRK1A, HNRNPL, ZNF724, ZNF43, SLC16A6, USP25, HUWE1, TTK, TENT4A, IRF9, ITGB8, PPM1A, AIRIM, SERTAD2, TIFA, ZNF66, HTATIP2, TMX3, KIF3A, GPR180,
MORF4L1, SP3, METTL23, IFIT5, SLC6A15, DHX35, RFX7, SERPINB9, ZBTB11, PSMD5, LIMS1, SEC62, FNBP4, DMXL1, PHF3, GPR63, FBXW7, DIP2A, TULP4, SP110, TET3, BPTF, OSBPL3, PPP2R2A, UGCG,
MTDH, LARP4, KHDRBS1, ZBTB38, CASP8, SRGN, LONP2, HMSD, TXNRD1, SYNCRIP, IRF2BP2, PIK3CA, IL6ST, ARPC5, ZNF121, ARL5B, SEMA7A, SIPA1L1, DNAJB4, RNF111, KIF5B, SMCHD1, USP45, XIAP, WDR44,
PGRMC1, WDR36, OAS2, PKN2, CNOT11, SFT2D2, SSH2, TP53INP1, USP33, CYTIP, HYCC2, GNS, EIF5, N4BP2L1, DSTYK, MDM2, LYSMD2, ANKRA2, SMC2, YAE1, TMEM185B, FNIP1, YTHDC1, LYN, APOL6,
CFDP1, MSMO1, CDKN1B, SOCS5, AFF4, HAUS3, YEATS4, GALNT1, SKIC8, TANK, IRGQ, RAB1A, ZCCHC9, TPD52, ASPH, WDFY1, APPL1, ZNF430, MIER1, CROT, USP34, DCP2, SAMD9L, ATL3, MATR3,
ZBTB18, HLA-A, XKR4, MIS18BP1, TP53INP2, ASH1L, HERPUD2, HNRNPA3, LNPEP, UBFD1, DCBLD1, ZNF184, CASP3, CALM2, RO60, SPARC, BCL2L11, CHUK, MTA3, PSIP1, NDUFA10, AMD1, TAF1, PCYT1A, SFMBT1,
CHIC1, ATF7IP, ZNF714, THUMPD3, FNDC3B, PDCD1LG2, PPP1R3E, MAP1B, CCT2, ZNF146, JMJD1C, MRPL39

microRNA: hsa-miR-590-3p
